The SRP-independent Targeting (SND) Family (TC 9.A.64)
======================================================

Transporter Classification Database family. Class 9: Incompletely Characterized Transport Systems; subclass 9.A: Recognized transporters of unknown biochemical mechanism. 1 transport systems.

9.A.64.1.1  The SRP-independent protein to endoplasmic reticulum insertion SND complex, Snd1(877 aas and 0 TMSs), Snd2 (181 aas and 4 TMSs; TMEM208; see 9.B.26) and Snd3 (188 aas and 2 or 3 TMSs). These proteins probably function in an SRP (signal recognition particle)- and GET (guided entry of tail-anchored proteins)-independent pathway for targeting a broad range of substrate proteins to the endoplasmic reticulum. The SND pathway functions in parallel to GET in targeting proteins with downstream hydrophobic motifs (Aviram et al. 2016).
  Example: SND pathway of Saccharomyces cerevisiae (Baker's yeast)
  Substrates: protein polypeptide chain
  Proteins: SND1 (Q04007) - SRP-independent targeting protein 1 - Saccharomyces cerevisiae (strain ATCC 204508 / S288c) (Baker's yeast); ENV10 (Q99382) - SRP-independent targeting protein 2 - Saccharomyces cerevisiae (strain ATCC 204508 / S288c) (Baker's yeast) - 4 TMS; PHO88 (P38264) - SRP-independent targeting protein 3 - Saccharomyces cerevisiae (strain ATCC 204508 / S288c) (Baker's yeast) - 2 TMS - Endoplasmic reticulum membrane / Single-pass membrane protein